MNXR183033: reaction in the MetaNetX namespace

Reaction: CMP (MNXM1103302) + a globoside MSGG (d18:1(4E)) (MNXM13384) = CMP-N-acetyl-beta-neuraminate (MNXM1103953) + Galactosylgloboside (MNXM736133)
Not balanced or not checked.
Compounds:
- CMP (MNXM1103302; chebi:60377), C9H12N3O8P, charge -2, SMILES NC1=NC(=O)N([C@@H]2O[C@H](COP(=O)([O-])[O-])[C@@H](O)[C@H]2O)C=C1
- a globoside MSGG (d18:1(4E)) (MNXM13384; chebi:140718), C62H105N3O36*, charge -1, SMILES [*]C(=O)N[C@@H](CO[C@@H]1O[C@H](CO)[C@@H](O[C@@H]2O[C@H](CO)[C@H](O[C@H]3O[C@H](CO)[C@H](O)[C@H](O[C@@H]4O[C@H](CO)[C@H](O)[C@H](O[C@@H]5O[C@H](CO)[C@H](O)[C@H](O[C@]6(C(=O)[O-])C[C@H](O)[C@@H](NC(C)=O)[C@H]([C@H](O)[C@H](O)CO)O6)[C@H]5O)[C@H]4NC(C)=O)[C@H]3O)[C@H](O)[C@H]2O)[C@H](O)[C@H]1O)[C@H](O)/C=C/CCCCCCCCCCCCC
- CMP-N-acetyl-beta-neuraminate (MNXM1103953; chebi:57812), C20H29N4O16P, charge -2, SMILES CC(=O)N[C@H]1[C@H]([C@H](O)[C@H](O)CO)O[C@](OP(=O)([O-])OC[C@H]2O[C@@H](N3C=CC(N)=NC3=O)[C@H](O)[C@@H]2O)(C(=O)[O-])C[C@@H]1O
- Galactosylgloboside (MNXM736133; seedM:cpd21579)

The same reaction in each source database:
- ModelSEED rxn39564: CMP-N-acetylneuraminate + Galactosylgloboside = CMP + Monosialylgalactosylgloboside
